Protoheme biosynthesis in Corynebacterium efficiens (strain DSM 44549 / YS-314 / AJ 12310 / JCM 11189 / NBRC 100395)

Class: Porphyrin-containing compound metabolism

Member: Coproporphyrin III ferrochelatase, gene cpfC (CE1658), UniProt Q8FTB1, EC 4.99.1.9
  coproporphyrin III + Fe(2+) => Fe-coproporphyrin III + 2 H(+) [RHEA:49572]
  Location: Cytoplasm
  Function: Involved in coproporphyrin-dependent heme b biosynthesis. Catalyzes the insertion of ferrous iron into coproporphyrin III to form Fe-coproporphyrin III.
  Evidence for the pathway: by sequence model
